MNXR145399: L amino acid ligase Ser Ser

Reaction: ATP + 2 L-serine = ADP + Ser Ser + phosphate
Not balanced or not checked.
Compounds:
- ATP (MNXM3; chebi:30616), C10H12N5O13P3, charge -4, SMILES NC1=NC=NC2=C1N=CN2[C@@H]1O[C@H](COP(=O)([O-])OP(=O)([O-])OP(=O)([O-])[O-])[C@@H](O)[C@H]1O
- L-serine (MNXM737787; chebi:33384), C3H7NO3, charge 0, SMILES [NH3+][C@@H](CO)C(=O)[O-]
- ADP (MNXM40333; chebi:456216), C10H12N5O10P2, charge -3, SMILES NC1=NC=NC2=C1N=CN2[C@@H]1O[C@H](COP(=O)([O-])OP(=O)([O-])[O-])[C@@H](O)[C@H]1O
- Ser Ser (MNXM732578; biggM:ser_L_ser__L)
- phosphate (MNXM9; chebi:43474), HO4P, charge -2, SMILES [H]OP(=O)([O-])[O-]

The same reaction in each source database:
- BiGG LAAL8 (L amino acid ligase Ser Ser): ADP C10H12N5O10P2 + H+ + Phosphate + Ser Ser C6H12N2O5 = ATP C10H12N5O13P3 + 2 L-Serine
